One subsystem of iCHOv1, a genome-scale metabolic model of Cricetulus griseus: 68 reactions and 65 genes.

- ATP + 1D-myo-Inositol 1,3,4,6-tetrakisphosphate -> ADP + H+ + 1D myo Inositol 1 3 4 5 6 pentakisphosphate in the nucleus. Inositol-1,3,4,6-tetrakisphosphate 5-kinase, nucleus, encoded by Ipmk. MetaNetX MNXR100888.
- ATP + 1D-myo-Inositol 3,4,5,6-tetrakisphosphate -> ADP + H+ + 1D myo Inositol 1 3 4 5 6 pentakisphosphate in the cytosol. Inositol-3,4,5,6-tetrakisphosphate 1-kinase, encoded by Itpk1. MetaNetX MNXR100887.
- ATP + 1D myo Inositol 1 3 4 5 6 pentakisphosphate -> ADP + H+ + Myo-Inositol hexakisphosphate in the cytosol. Inositol-1,3,4,5,6-pentakisphosphate 2-kinase, encoded by Ippk. MetaNetX MNXR100877.
- H2O + Myo-Inositol hexakisphosphate -> 1D myo Inositol 1 3 4 5 6 pentakisphosphate + Phosphate in the cytosol. Inositol-1,2,3,4,5,6-hexaphosphate 2-phosphatase, no gene assigned. MetaNetX MNXR101556.
- ATP + Myo-Inositol hexakisphosphate -> ADP + 5 Diphosphoinositol pentakisphosphate in the cytosol. 5 diphosphoinositol 1 2 3 4 6 pentakisphosphate synthase (EC 2.7.4.21), encoded by Ip6k1 or Ppip5k1 or Ppip5k2 or Ip6k3. Rhea 12795, 12796; KEGG R09087; MetaNetX MNXR101584.
- H2O + 5 Diphosphoinositol pentakisphosphate -> H+ + Myo-Inositol hexakisphosphate + Phosphate in the cytosol. 5 diphosphoinositol 1 2 3 4 6 pentakisphosphate diphosphohydrolase (EC 3.6.1.52), no gene assigned. KEGG R05779; MetaNetX MNXR103044.
- D-Glucose 6-phosphate <-> 1D-myo-Inositol 3-phosphate in the cytosol. 1D-myo-inositol-3-phosphate lyase (isomerizing) (EC 5.5.1.4), encoded by Isyna1. Rhea 10719, 10717; KEGG R07324; MetaNetX MNXR101575.
- H2O + 1D-myo-Inositol 3-phosphate -> Myo-Inositol + Phosphate in the cytosol. 1D-myo-Inositol 3-phosphate phosphohydrolase (EC 3.1.3.25), encoded by Impa2 or Impa1. Rhea 30742, 30739; KEGG R01187; MetaNetX MNXR101574.
- Myo-Inositol + O2 -> D-Glucuronate + H2O + H+ in the cytosol. Myo-Inositol:oxygen oxidoreductase (EC 1.13.99.1), encoded by Miox. Rhea 23697, 23696; KEGG R01184; MetaNetX MNXR100839.
- H2O + Diphosphoinositol tetrakisphosphate -> H+ + 1D myo Inositol 1 3 4 5 6 pentakisphosphate + Phosphate in the cytosol. Diphosphoinositol 1 3 4 6 tetrakisphosphate diphosphohydrolase, no gene assigned. MetaNetX MNXR138711.
- H2O + Diphosphoinositol tetrakisphosphate -> H+ + 1D myo Inositol 1 3 4 5 6 pentakisphosphate + Phosphate in the nucleus. Diphosphoinositol-1,3,4,6-tetrakisphosphate diphosphohydrolase, nucleus, no gene assigned. MetaNetX MNXR138711.
- ATP + 1D myo Inositol 1 3 4 5 tetrakisphosphate -> ADP + H+ + 1D myo Inositol 1 3 4 5 6 pentakisphosphate in the nucleus. Inositol 1 3 4 5 triphosphate 6 kinase  nucleus, encoded by Ipmk. MetaNetX MNXR101558.
- H2O + 1D myo Inositol 1 3 4 5 tetrakisphosphate -> 1D-myo-Inositol 1,3,4-trisphosphate + Phosphate in the cytosol. D-myo-Inositol 1,3,4,5-tetrakisphosphate 5-phosphohydrolase, encoded by Inpp5b or Synj1 or Inpp5a or Inpp5j or Inpp5d. MetaNetX MNXR100889.
- H2O + 1D-myo-Inositol 1,3,4-trisphosphate -> 1D-myo-Inositol 1,3-bisphosphate + Phosphate in the cytosol. Inositol-1,3,4-trisphosphate 4-phosphatase (EC 3.1.3.66), encoded by Inpp4a or Inpp4b. MetaNetX MNXR101560.
- H2O + 1D-myo-Inositol 1,3-bisphosphate -> 1D-myo-Inositol 1-phosphate + Phosphate in the cytosol. Inositol-1,3-bisphosphate 3-phosphatase (EC 3.1.3.64), no gene assigned. MetaNetX MNXR101563.
- H2O + 1D-myo-Inositol 1-phosphate -> Myo-Inositol + Phosphate in the cytosol. Myo-inositol 1-phosphatase (EC 3.1.3.25), encoded by Impa2 or Impa1. Rhea 27670, 27671; KEGG R01185; MetaNetX MNXR101570.
- ATP + 1D-myo-Inositol 1,3,4-trisphosphate -> ADP + H+ + 1D-myo-Inositol 1,3,4,6-tetrakisphosphate in the cytosol. ATP:1D-myo-inositol-1,3,4-trisphosphate 6-phosphotransferase (EC 2.7.1.159), encoded by Itpk1. MetaNetX MNXR101561.
- ATP + 1D-myo-Inositol 1,3,4-trisphosphate -> ADP + H+ + 1D myo Inositol 1 3 4 5 tetrakisphosphate in the cytosol. Inositol-tetrakisphosphate 1-kinase, encoded by Itpk1. MetaNetX MNXR100890.
- H2O + 1D-myo-Inositol 1,3,4-trisphosphate -> 1D-myo-Inositol 3,4-bisphosphate + Phosphate in the cytosol. D-myo-Inositol 1,3,4-trisphosphate 1-phosphohydrolase (EC 3.1.3.57), encoded by LOC100755639. MetaNetX MNXR101562.
- H2O + 1D-myo-Inositol 3,4-bisphosphate -> 1D-myo-Inositol 3-phosphate + Phosphate in the cytosol. D-myo-Inositol-3,4-bisphosphate 4-phosphohydrolase (EC 3.1.3.66), encoded by Inpp4a or Inpp4b. MetaNetX MNXR100776.
- ATP + 1D myo Inositol 1 4 5 6 tetrakisphosphate -> ADP + H+ + 1D myo Inositol 1 3 4 5 6 pentakisphosphate in the nucleus. Inositol 1 4 5 6  tetrakisphosphate 3 kinase  nucleus, encoded by Ipmk. MetaNetX MNXR95817.
- ATP + 1D myo Inositol 1 4 5 trisphosphate -> ADP + H+ + 1D myo Inositol 1 4 5 6 tetrakisphosphate in the nucleus. Inositol 1 4 5 triphosphate 6 kinase  nucleus, encoded by Ipmk. MetaNetX MNXR95818.
- ATP + 1D myo Inositol 1 4 5 trisphosphate -> ADP + H+ + 1D myo Inositol 1 3 4 5 tetrakisphosphate in the cytosol. Inositol-1,4,5-trisphosphate 3-kinase, encoded by Itpkc or Itpkb or Itpka. MetaNetX MNXR101564.
- ATP + 1D myo Inositol 1 4 5 trisphosphate -> ADP + H+ + 1D myo Inositol 1 3 4 5 tetrakisphosphate in the nucleus. Inositol 1 4 5 trisphosphate 3 kinase  nucleus, encoded by Ipmk. MetaNetX MNXR101564.
- H2O + 1D myo Inositol 1 4 5 trisphosphate -> 1D-myo-Inositol 1,4-bisphosphate + Phosphate in the cytosol. D-myo-Inositol-1,4,5-trisphosphate 5-phosphohydrolase, encoded by Inpp5b or Synj1 or Inpp5a or Inpp5j. MetaNetX MNXR101565.
- H2O + 1D-myo-Inositol 1,4-bisphosphate -> 1D-myo-Inositol 1-phosphate + Phosphate in the cytosol. Inositol-1,4-bisphosphate 4-phosphatase, no gene assigned. MetaNetX MNXR101567.
- H2O + 1D-myo-Inositol 1,4-bisphosphate -> 1D-myo-Inositol 4-phosphate + Phosphate in the cytosol. D-myo-Inositol-1,4-bisphosphate 1-phosphohydrolase (EC 3.1.3.57), encoded by LOC100755639. MetaNetX MNXR101568.
- ATP + 1D-myo-Inositol 4-phosphate -> ADP + H+ + 1D-myo-Inositol 3,4-bisphosphate in the cytosol. Phosphatidylinositol-4-phosphate 3-kinase, no gene assigned. MetaNetX MNXR101578.
- H2O + 1D-myo-Inositol 4-phosphate -> Myo-Inositol + Phosphate in the cytosol. 1D-myo-Inositol 4-phosphate phosphohydrolase (EC 3.1.3.25), encoded by Impa2 or Impa1. Rhea 30738, 30735; KEGG R01186; MetaNetX MNXR101579.
- ATP + Myo-Inositol hexakisphosphate -> ADP + 5 Diphosphoinositol pentakisphosphate in the nucleus. Inositol hexakisphosphate kinase, nuclear (EC 2.7.4.21), encoded by Ip6k2 or Ip6k3 or Ip6k1. Rhea 12795, 12796; KEGG R09087; MetaNetX MNXR101584.
- H2O + 5 Diphosphoinositol pentakisphosphate -> H+ + Myo-Inositol hexakisphosphate + Phosphate in the nucleus. 5-diphosphoinositol-1,2,3,4,6-pentakisphosphate diphosphohydrolase, nuclear (EC 3.6.1.52), no gene assigned. KEGG R05779; MetaNetX MNXR103044.
- ATP + Phosphatidylinositol 4,5-bisphosphate -> ADP + H+ + 1-phosphatidyl-1D-myo-inositol 3,4,5-trisphosphate(7-) in the cytosol. Phosphatidylinositol 4,5-bisphosphate 3-kinase (EC 2.7.1.153), encoded by (Pik3ca or Pik3cb or Pik3cd) and (Pik3r1 or Pik3r2 or LOC100774067). Rhea 21292, 21293; KEGG R04545; MetaNetX MNXR102715.
- H2O + 1-phosphatidyl-1D-myo-inositol 3,4,5-trisphosphate(7-) -> Phosphatidylinositol 4,5-bisphosphate + Phosphate in the cytosol. Phosphatidylinositol-3,4,5-trisphosphate 3-phosphatase (EC 3.1.3.67), encoded by Pten. Rhea 25020, 25017; KEGG R04513; MetaNetX MNXR102677.
- H2O + Phosphatidylinositol 4,5-bisphosphate -> 1-phosphatidyl-1D-myo-inositol 5-phosphate(3-) + Phosphate in the cytosol. Phosphatidylinositol-4,5-bisphosphate 4-phosphatase (EC 3.1.3.78, 3.1.3.66), no gene assigned. Rhea 25676, 25674; KEGG R08981; MetaNetX MNXR102717.
- ATP + 1-phosphatidyl-1D-myo-inositol 5-phosphate(3-) -> ADP + H+ + 1-phosphatidyl-1D-myo-inositol 3,5-bisphosphate(5-) in the cytosol. Phosphatidylinositol-5-phosphate 3-kinase, no gene assigned. MetaNetX MNXR102817.
- ATP + 1-phosphatidyl-1D-myo-inositol 5-phosphate(3-) -> ADP + H+ + Phosphatidylinositol 4,5-bisphosphate in the cytosol. Phosphatidylinositol-5-phosphate 4-kinase (EC 2.7.1.149), encoded by Pip4k2c or Pip4k2a or Pip4k2b. Rhea 12282, 12280; KEGG R05803; MetaNetX MNXR102819.
- H2O + Phosphatidylinositol 4,5-bisphosphate -> 1-phosphatidyl-1D-myo-inositol 4-phosphate(3-) + Phosphate in the cytosol. Phosphatidylinositol-4,5-bisphosphate 5-phosphatase (EC 3.1.3.36), encoded by Inpp5b or Synj1 or Inpp5e or Inpp5j or Inpp5k or Synj2 or Ocrl. Rhea 22766, 22765; KEGG R04404; MetaNetX MNXR102726.
- ATP + 1-phosphatidyl-1D-myo-inositol 4-phosphate(3-) -> ADP + H+ + 1-phosphatidyl-1D-myo-inositol 3,4-bisphosphate(5-) in the cytosol. Phosphatidylinositol 4-phosphate 3-kinase (EC 2.7.1.154), encoded by ((Pik3ca or Pik3cb or Pik3cd) and (Pik3r1 or Pik3r2 or LOC100774067)) or (Pik3cg and (Pik3r5 or Pik3r6)) or Pik3c2g or Pik3c2a or Pik3c2b. Rhea 18375, 18373; KEGG R05795; MetaNetX MNXR102762.
- H2O + 1-phosphatidyl-1D-myo-inositol 3,4-bisphosphate(5-) -> 1-phosphatidyl-1D-myo-inositol 4-phosphate(3-) + Phosphate in the cytosol. Phosphatidylinositol-3,4-bisphosphate 3-phosphatase (EC 3.1.3.67, 3.1.3.64), encoded by Pten. KEGG R06875; MetaNetX MNXR102680.
- H2O + 1-phosphatidyl-1D-myo-inositol 4-phosphate(3-) -> Diglyceride + H+ + 1D-myo-Inositol 1,4-bisphosphate in the cytosol. Phosphatidylinositol 4-phosphate phospholipase C, encoded by Plcz1 or Plcd3 or Plcxd2 or Plcd1 or Plce1 or Plcg2 or Plcb4 or Plcb1 or Plcb3 or Plcg1 or Plcl1 or Plcb2 or Plch2 or Plch1 or Plcd4. MetaNetX MNXR102808.
- H2O + 1-phosphatidyl-1D-myo-inositol 4-phosphate(3-) -> 1-phosphatidyl-1D-myo-inositol(1-) + Phosphate in the cytosol. Phosphatidylinositol-4-phosphate 4-phosphatase, no gene assigned. MetaNetX MNXR102764.
- ATP + 1-phosphatidyl-1D-myo-inositol(1-) -> ADP + H+ + 1-phosphatidyl-1D-myo-inositol 3-phosphate(3-) in the cytosol. Phosphatidylinositol 3-kinase (EC 2.7.1.137, 2.7.1.154), encoded by ((Pik3ca or Pik3cb or Pik3cd) and (Pik3r1 or Pik3r2 or LOC100774067)) or (Pik3cg and (Pik3r5 or Pik3r6)) or (Pik3c3 and Pik3r4) or Pik3c2g or Pik3c2a or Pik3c2b. Rhea 12709, 12710; KEGG R03362; MetaNetX MNXR102824.
- ATP + 1-phosphatidyl-1D-myo-inositol 3-phosphate(3-) -> ADP + H+ + 1-phosphatidyl-1D-myo-inositol 3,4-bisphosphate(5-) in the cytosol. Phosphatidylinositol 3-phosphate 4-kinase (EC 2.7.1.68, 2.7.1.149), encoded by LOC100750926 or Pip5k1a or Pip5k1c or Pip4k2b or Pip4k2a. MetaNetX MNXR102708.
- H2O + 1-phosphatidyl-1D-myo-inositol 3,4-bisphosphate(5-) -> 1-phosphatidyl-1D-myo-inositol 3-phosphate(3-) + Phosphate in the cytosol. Phosphatidylinositol-3,4-bisphosphate 4-phosphatase (EC 3.1.3.66), encoded by Inpp4a or Inpp4b. Rhea 17193, 17196; KEGG R07299; MetaNetX MNXR102682.
- ATP + 1-phosphatidyl-1D-myo-inositol 3-phosphate(3-) -> ADP + H+ + 1-phosphatidyl-1D-myo-inositol 3,5-bisphosphate(5-) in the cytosol. Phosphatidylinositol 3-phosphate 5-kinase (EC 2.7.1.150), encoded by LOC100750926 or Pip5k1c or Pip5k1a or Pikfyve. Rhea 13611, 13610; KEGG R05802; MetaNetX MNXR102711.
- ATP + 1-phosphatidyl-1D-myo-inositol 3,4-bisphosphate(5-) -> ADP + H+ + 1-phosphatidyl-1D-myo-inositol 3,4,5-trisphosphate(7-) in the cytosol. Phosphatidylinositol 3,4-bisphosphate 5-kinase, encoded by LOC100750926 or Pip5k1a or Pip5k1c. MetaNetX MNXR102700.
- H2O + 1-phosphatidyl-1D-myo-inositol 3,4,5-trisphosphate(7-) -> 1-phosphatidyl-1D-myo-inositol 3,4-bisphosphate(5-) + Phosphate in the cytosol. Phosphatidylinositol-3,4,5-trisphosphate 5-phosphatase (EC 3.1.3.86, 3.1.3.36), encoded by Inpp5e or Inpp5d or Inpp5k or Inppl1. Rhea 25529, 25528; KEGG R09827; MetaNetX MNXR102679.
- ATP + 1-phosphatidyl-1D-myo-inositol(1-) -> ADP + H+ + 1-phosphatidyl-1D-myo-inositol 5-phosphate(3-) in the cytosol. Phosphatidylinositol 5-kinase (EC 2.7.1.150), encoded by LOC100750926 or Pip5k1c or Pip5k1a. Rhea 44681, 44683; KEGG R10951; MetaNetX MNXR102845.
- H2O + 1-phosphatidyl-1D-myo-inositol(1-) -> Diglyceride + H+ + 1D-myo-Inositol 1-phosphate in the cytosol. Phosphatidylinositol phospholipase C, encoded by Plcz1 or Plcd3 or Plcxd2 or Plcd1 or Plce1 or Plcg2 or Plcb4 or Plcb1 or Plcb3 or Plcg1 or Plcl1 or Plcd4 or Plcb2 or Plch2 or Plch1. MetaNetX MNXR102869.
- H2O + Phosphatidylinositol 4,5-bisphosphate -> Diglyceride + H+ + 1D myo Inositol 1 4 5 trisphosphate in the cytosol. Phosphatidylinositol 4,5-bisphosphate phospholipase C, encoded by Plcz1 or Plcd3 or Plcxd2 or Plch1 or Plce1 or Plcg2 or Plcb4 or Plcb1 or Plcb3 or Plcg1 or Plcl1 or Plcd4 or Plcb2 or Plch2 or Plcd1. MetaNetX MNXR102745.
- ATP + Phosphatidylinositol 4,5-bisphosphate -> ADP + H+ + 1-phosphatidyl-1D-myo-inositol 3,4,5-trisphosphate(7-) in the nucleus. Phosphatidylinositol 4,5-bisphosphate 3-kinase, nuclear (EC 2.7.1.153), no gene assigned. Rhea 21292, 21293; KEGG R04545; MetaNetX MNXR102715.
- H2O + 1-phosphatidyl-1D-myo-inositol 3,4,5-trisphosphate(7-) -> Phosphatidylinositol 4,5-bisphosphate + Phosphate in the nucleus. Phosphatidylinositol-3,4,5-trisphosphate 3-phosphatase, nuclear (EC 3.1.3.67), encoded by Pten. Rhea 25020, 25017; KEGG R04513; MetaNetX MNXR102677.
- H2O + Phosphatidylinositol 4,5-bisphosphate -> 1-phosphatidyl-1D-myo-inositol 4-phosphate(3-) + Phosphate in the nucleus. Phosphatidylinositol-4,5-bisphosphate 5-phosphatase, nuclear (EC 3.1.3.36), no gene assigned. Rhea 22766, 22765; KEGG R04404; MetaNetX MNXR102726.
- ATP + 1-phosphatidyl-1D-myo-inositol 4-phosphate(3-) -> ADP + H+ + 1-phosphatidyl-1D-myo-inositol 3,4-bisphosphate(5-) in the nucleus. Phosphatidylinositol 4-phosphate 3-kinase, nuclear (EC 2.7.1.154), no gene assigned. Rhea 18375, 18373; KEGG R05795; MetaNetX MNXR102762.
- H2O + 1-phosphatidyl-1D-myo-inositol 3,4-bisphosphate(5-) -> 1-phosphatidyl-1D-myo-inositol 4-phosphate(3-) + Phosphate in the nucleus. Phosphatidylinositol-3,4-bisphosphate 3-phosphatase, nuclear (EC 3.1.3.67, 3.1.3.64), encoded by Pten. KEGG R06875; MetaNetX MNXR102680.
- ATP + 1-phosphatidyl-1D-myo-inositol 4-phosphate(3-) -> ADP + H+ + Phosphatidylinositol 4,5-bisphosphate in the nucleus. Phosphatidylinositol 4-phosphate 5-kinase, nuclear (EC 2.7.1.68), no gene assigned. Rhea 14425, 14426; KEGG R03469; MetaNetX MNXR102789.
- H2O + Phosphatidylinositol 4,5-bisphosphate -> Diglyceride + H+ + 1D myo Inositol 1 4 5 trisphosphate in the nucleus. Phosphatidylinositol 4,5-bisphosphate phospholipase C, nucleus, encoded by Plcb1. MetaNetX MNXR102745.
- H2O + 1-phosphatidyl-1D-myo-inositol 4-phosphate(3-) -> Diglyceride + H+ + 1D-myo-Inositol 1,4-bisphosphate in the nucleus. Phosphatidylinositol 4-phosphate phospholipase C, nucleus, encoded by Plcb1. MetaNetX MNXR102808.
- H2O + 1-phosphatidyl-1D-myo-inositol 3,4-bisphosphate(5-) -> 1-phosphatidyl-1D-myo-inositol 3-phosphate(3-) + Phosphate in the nucleus. Phosphatidylinositol-3,4-bisphosphate 4-phosphatase, nuclear (EC 3.1.3.66), no gene assigned. Rhea 17193, 17196; KEGG R07299; MetaNetX MNXR102682.
- H2O + 1-phosphatidyl-1D-myo-inositol 3-phosphate(3-) -> 1-phosphatidyl-1D-myo-inositol(1-) + Phosphate in the nucleus. Phosphatidylinositol-3-phosphate 3-phosphatase, nuclear (EC 3.1.3.67, 3.1.3.64), encoded by Pten. Rhea 12318, 12316; KEGG R03363; MetaNetX MNXR102705.
- ATP + 1-phosphatidyl-1D-myo-inositol(1-) -> ADP + H+ + 1-phosphatidyl-1D-myo-inositol 3-phosphate(3-) in the nucleus. Phosphatidylinositol 3-kinase, nuclear (EC 2.7.1.137, 2.7.1.154), no gene assigned. Rhea 12709, 12710; KEGG R03362; MetaNetX MNXR102824.
- ATP + 1-phosphatidyl-1D-myo-inositol 3-phosphate(3-) -> ADP + H+ + 1-phosphatidyl-1D-myo-inositol 3,4-bisphosphate(5-) in the nucleus. Phosphatidylinositol 3-phosphate 4-kinase, nuclear (EC 2.7.1.68, 2.7.1.149), no gene assigned. MetaNetX MNXR102708.
- ATP + 1-phosphatidyl-1D-myo-inositol 3,4-bisphosphate(5-) -> ADP + H+ + 1-phosphatidyl-1D-myo-inositol 3,4,5-trisphosphate(7-) in the nucleus. Phosphatidylinositol 3,4-bisphosphate 5-kinase, nuclear, no gene assigned. MetaNetX MNXR102700.
- H2O + 1-phosphatidyl-1D-myo-inositol 3,4,5-trisphosphate(7-) -> 1-phosphatidyl-1D-myo-inositol 3,4-bisphosphate(5-) + Phosphate in the nucleus. Phosphatidylinositol-3,4,5-trisphosphate 5-phosphatase, nuclear (EC 3.1.3.86, 3.1.3.36), no gene assigned. Rhea 25529, 25528; KEGG R09827; MetaNetX MNXR102679.
- ATP + 1-phosphatidyl-1D-myo-inositol(1-) -> ADP + H+ + 1-phosphatidyl-1D-myo-inositol 4-phosphate(3-) in the nucleus. Phosphatidylinositol 4-kinase, nuclear (EC 2.7.1.67), no gene assigned. Rhea 19880, 19879; KEGG R03361; MetaNetX MNXR102843.
- ATP + 1-phosphatidyl-1D-myo-inositol(1-) -> ADP + H+ + 1-phosphatidyl-1D-myo-inositol 5-phosphate(3-) in the nucleus. Phosphatidylinositol 5-kinase, nuclear (EC 2.7.1.150), no gene assigned. Rhea 44681, 44683; KEGG R10951; MetaNetX MNXR102845.
- ATP + 1-phosphatidyl-1D-myo-inositol 5-phosphate(3-) -> ADP + H+ + Phosphatidylinositol 4,5-bisphosphate in the nucleus. Phosphatidylinositol-5-phosphate 4-kinase, nuclear (EC 2.7.1.149), no gene assigned. Rhea 12282, 12280; KEGG R05803; MetaNetX MNXR102819.
- H2O + 1-phosphatidyl-1D-myo-inositol(1-) -> Diglyceride + H+ + 1D-myo-Inositol 1-phosphate in the nucleus. Phosphatidylinositol phospholipase C, nucleus, encoded by Plcb1. MetaNetX MNXR102869.

Subsystem: INOSITOL PHOSPHATE METABOLISM